Starch and sucrose metabolism in Arabidopsis thaliana
Subsystem of Published model iRS1597, a genome-scale metabolic model of Arabidopsis thaliana. It holds 21 reactions and 48 genes.
The model file names no subsystems; reactions are grouped by the subsystem or pathway that their identifiers have in BiGG, VMH, KEGG or MetaCyc, so a group may be only a fragment of its pathway.

- 2 D-Glucose -> H2O + alpha,alpha-Trehalose in the cytoplasm. alpha,alpha-trehalose glucohydrolase, encoded by TRE1.
- 2 alpha-D-Glucose -> H2O + Maltose in the plastid. maltose glucohydrolase, encoded by AT3G45940 or AT5G11720 or RSW3.
- Maltose -> Glucose + Amylose in the plastid. 1,4-alpha-D-Glucan:1,4-alpha-D-glucan 4-alpha-D-glycosyltransferase, encoded by DPE2 and DPE1.
- D-Glucose 1-phosphate + Amylose -> Orthophosphate + Starch in the plastid. 1,4-alpha-D-Glucan:orthophosphate alpha-D-glucosyltransferase, encoded by PHS1 or PHS2.
- Starch -> Maltose + Maltodextrin in the plastid. 1,4-alpha-D-Glucan maltohydrolase, encoded by CT-BMY.
- 2 Amylose -> Starch in the plastid. 1,4-alpha-D-Glucan:1,4-alpha-D-glucan, encoded by SBE2.1 and SBE2.2.
- UDP + H+ + Sucrose <-> UDP-glucose + D-Fructose in the cytoplasm. UDP-glucose:D-fructose 2-alpha-D-glucosyltransferase, encoded by SUS4 or SUS1 or SUS2.
- UDP-glucose + alpha-D-Glucose 6-phosphate -> UDP + H+ + alpha,alpha'-Trehalose 6-phosphate in the cytoplasm. UDPglucose:D-glucose-6-phosphate 1-alpha-D-glucosyltransferase, encoded by TPS7 or TPS2 or TPS3 or TPS1 or TPS4.
- H2O + alpha,alpha'-Trehalose 6-phosphate -> Orthophosphate + alpha,alpha-Trehalose in the cytoplasm. Trehalose-6-phosphate phosphohydrolase, encoded by TPS7 or TPS2 or TPS3 or TPS1 or TPS4.
- Diphosphate + ADP-glucose <-> ATP + D-Glucose 1-phosphate in the cytoplasm. ATP:alpha-D-glucose-1-phosphate adenyltransferase, encoded by APL2 and APL1 and ADG1.
- D-Glucose + D-Glucose 1-phosphate -> Orthophosphate + Cellobiose in the cytoplasm. cellobiose:phosphate alpha-D-glucosyltransferase, encoded by NP_174083.
- H2O + Cellobiose -> 2 beta-D-Glucose in the cytoplasm. cellobiose glucohydrolase, encoded by BXL2 or (BGLU40 or BGLU15 or BGLU17 or BGLU44 or BGLU12 or BGLU13) or (AT3G47000 or AT3G47050).
- Cellobiose -> H2O + 2 Cellulose in the cytoplasm. 1,4-(1,3;1,4)-beta-D-Glucan 4-glucanohydrolase, no gene assigned.
- Diphosphate + ADP-glucose <-> ATP + D-Glucose 1-phosphate in the plastid. ATP:alpha-D-glucose-1-phosphate adenyltransferase, encoded by APS2 and APL2 and APL3 and APL1 and ADG1.
- CO2 + UDP-D-xylose -> H+ + UDP-glucuronate in the cytoplasm. UDP-D-glucuronate carboxy-lyase (UDP-D-xylose-forming), no gene assigned.
- H2O + D-Glucoside -> alpha-D-Glucose + ROH in the cytoplasm. D-Glucoside glucohydrolase, encoded by BXL2 or (BGLU40 and BGLU15 and BGLU17 and BGLU44 and BGLU12 and BGLU13) or (AT3G47000 and AT3G47050).
- 2 alpha-D-Glucose -> H2O + Maltose in the cytoplasm. maltose glucohydrolase, encoded by AT3G45940 or AT5G11720 or RSW3.
- Maltose -> Glucose + Amylose in the cytoplasm. 1,4-alpha-D-Glucan:1,4-alpha-D-glucan 4-alpha-D-glycosyltransferase, encoded by DPE2 and DPE1.
- H2O + Reiniose <-> alpha-D-Glucose + beta-D-Fructose in the cytoplasm. R06088, encoded by RSW3.
- ADP + 2 H+ + beta-D-Fructose 6-phosphate -> ATP + beta-D-Fructose in the cytoplasm. ATP:D-fructose 6-phosphotransferase, encoded by AT1G06030 or AT1G66430 or (AT2G31390 and AT5G51830 and AT5G51830) or AT3G59480 or AT4G10260 or HXK3 or HXK2 or HXK1 or HKL3.
- H2O + Sucrose-6-phosphate -> alpha-D-Glucose 6-phosphate + beta-D-Fructose in the cytoplasm. Sucrose 6-phosphate fructohydrolase, encoded by (ATBETAFRUCT4 and AT1G62660) or cwINV4 or ATBFRUCT1.

Genes: TRE1, BXL2, BGLU40, BGLU15, BGLU17, BGLU44, BGLU12, BGLU13, AT3G47000, AT3G47050, AT3G45940, AT5G11720, RSW3, SUS4, SUS1, SUS2, APL2, APL1, ADG1, APS2, APL3, PHS1, PHS2, TPS7, TPS2, TPS3, TPS1, TPS4, AT1G06030, AT1G66430, AT2G31390, AT5G51830, AT3G59480, AT4G10260, HXK3, HXK2, HXK1, HKL3, ATBETAFRUCT4, AT1G62660, cwINV4, ATBFRUCT1, CT-BMY, DPE2, DPE1, SBE2.1, SBE2.2, NP_174083